# flavonol-3-O-rhamnosyltransferase
KEGG ortholog K15787
Symbol: UGT78D1
EC: 2.4.1.-

[Reactions catalysed]
  Kaempferol + UDP-L-rhamnose <=> Afzelin + UDP (R09802)
  Quercetin + UDP-L-rhamnose <=> Quercitrin + UDP (R09803)

[Pathways]
  Flavone and flavonol biosynthesis (map00944)

[Functional classification]
  Glycosyltransferase reactions [br08203.html] > Other reactions

[Genes in model organisms]
  Arabidopsis thaliana (thale cress): UGT78D1

[Cross-references]
  CAZy: GT1

[References]
  Jones P et al. UGT73C6 and UGT78D1, glycosyltransferases involved in flavonol glycoside biosynthesis in Arabidopsis thaliana. J Biol Chem 278:43910-8 (2003) doi:10.1074/jbc.M303523200
